Organism: Homo sapiens
Source: CORUM
Cell line: HeLa cells
Purification: cross-linking study
Reference: PMID 23479619

Subunits (2):
- APOA1 (apolipoprotein A1): Apolipoprotein A-I
- ABCA1 (ATP binding cassette subfamily A member 1): Phospholipid-transporting ATPase ABCA1; 2 copies

Complex: ABCA1-APOA1 complex
The lipid acceptor apoA-I interacts with the ABCA1 dimer to generate dHDL and is followed by ABCA1 dimer-monomer interconversion. This indicates that the formation of the ABCA1 dimer is the key for apoA-I binding and nascent HDL generation. This findings suggest the physiological significance of conversion of the ABCA1 monomer to a dimer: The dimer serves as a receptor for two apoA-I molecules for dHDL particle generation.
Functions: regulation of high-density lipoprotein particle assembly
